Possible Homo sapiens genes, matched automatically to the figure's text: TNF, IFNG, PSMA1, PSMA2, PSMA3, PSMA4, PSMA5, PSMA6, PSMA7, PSMA8, PSMB1, PSMB10, PSMB2, PSMB3, PSMB4, PSMB5, PSMB6, PSMB7, PSMB8, PSMB9, PSMC1, PSMC2, PSMC3, PSMC4, PSMC5, PSMC6, PSMD1, PSMD10, PSMD11, PSMD12, PSMD13, PSMD14, PSMD2, PSMD3, PSMD4, PSMD5, PSMD6, PSMD7, PSMD8, PSMD9, PSME1, PSME2, PSME3, PSMF1, SEM1, USP5, HSPA1A, HSPA4, HSP90AA1, HSP90B1, TRAP1, HSP90AB1, TAP2, SEC14L3, TAP1, SEC14L2, GDF10, HSPA5, PDIA3, TAPBP, CANX, CALR, B2M, CD8A, CD8B, TRA, TRB, TRD, TRG, GEM, KIR3DL1, IFI30, LGMN, CTSB, HLA-DMA, CTSL, CTSS, CD74, POMC, CLIP1, CLIP2, CD4, RFX1, RFX2, RFX3, RFX4, RFX5, RFX6, RFX7, RFX8, CREB1, CREB3, CREB5, CREB3L1, CREB3L2, CREB3L3, CREB3L4, CREM, ATF1, ATF2, NFYA, NFYB, NFYC

Caption: Based on the results of the bulk RNA-seq analysis of the ileum of TS/AF299-treated mice, pathways predominantly associated with groups of genes and signaling molecules with variable expression were examined. The upper right bar shows the increase or decrease in the expression level of each gene relative to the control. The data represent logarithmic (log2)-transformed fold changes
Paper: Phocaeicola dorei andPhocaeicola vulgatus Protect against Atherosclerosis by Regulating Gut Immunity
. Hitomi Nakashima, et al. J Atheroscler Thromb. 2025 Nov 1;32(11). PMC12597476, SF4299 treatment in the antigen processing and presentation section of the KEGG pathview
Pathway figure: Based on the results of the bulk RNA-seq analysis of the ileum of TS/AF299-treated mice, pathways predominantly associated with groups of genes and signaling molecules with variable expression were examined
